EC 2.7.7.23: UDP-N-acetylglucosamine diphosphorylase (BRENDA) (part 8 of 8)
Reaction: UTP + N-acetyl-alpha-D-glucosamine 1-phosphate = diphosphate + UDP-N-acetyl-alpha-D-glucosamine

Purification:
- from encysting and non-encysting cells; Giardia intestinalis [Bulik 2000]
- full length and truncated enzymes using His-tag; Escherichia coli [Pompeo 2001]
- glutathione Sepharose column chromatography and GSTrap column chromatography; Mycobacterium tuberculosis [Yin 2008]
- glutathione Sepharose column chromatography and Superdex 75 gel filtration; Candida albicans [Maruyama 2007]
- GST fusion protein from E. coli; Homo sapiens, Saccharomyces cerevisiae, Candida albicans [Mio 1998, Wang-Gillam 1998, Wang-Gillam 2000]
- His-tag used for purifcation; Escherichia coli [Shao 2002]
- nickel chelating affinity column chromatography; Bombyx mori [Palaka 2019]
- partial; Moniliophthora perniciosa [Santos Jr. 2011]
- recombinant enzyme; Streptococcus pneumoniae [Sulzenbacher 2001]
- recombinant His-tagged enzyme from Escherichia coli BL21(DE3) by nickel affinity chromatography and gel filtration, the His-tag is cleaved off by His-tagged MBP-3C protease and removed by affinity chromatography together with the protease; Entamoeba histolytica [Edwards 2015]
- recombinant His-tagged enzyme from Escherichia coli strain BL12(DE3) by cobalt affinity chromatography; Mycobacterium tuberculosis [Dziadek 2016]
- recombinant His-tagged enzyme from Escherichia coli strain BL21(DE3) by nickel affinity chromatography; Bombyx mori, Escherichia coli [Palaka 2019, Sharma 2016c]
- recombinant His-tagged enzyme from Escherichia coli strain BL21(DE3) by nickel affinity chromatography and dialysis; Mycobacterium tuberculosis [Rani 2015]
- recombinant His-tagged enzyme from Escherichia coli strain BL21(DE3) by nickel affinity chromatography, recombinant GST-tagged enzyme from Escherichia coli strain BL21(DE3) by glutathione affinity chromatography, tag cleavage, and gel filtration; Trypanosoma brucei [Urbaniak 2013]
- recombinant His-tagged wild-type and mutant enzymes from Escherichia coli strain BL21-CodonPlus(DE3)-RIPL by nickel affinity chromatography and ultrafiltration; Sulfurisphaera tokodaii [Honda 2017b]
- recombinant His6-tagged enzyme from Escherichia coli strain BL21(DE3) by nickel affinity chromatography; Escherichia coli [Sharma 2015, Sharma 2016a]
- recombinant N-terminally His6-tagged enzyme from Escherichia coli strain BL21(DE3) by nickel affinity chromatography; Yersinia pseudotuberculosis [Patin 2015]
- recombinant protein using His-tag; Giardia intestinalis [Mok 2005a]
- recombinant proteins using His-tag; Giardia intestinalis [Mok 2005b]

Application:
- analysis (quick and sensitive enzyme detection assay based on the diphosphatase-coupled colorimetric method with malachite green, and assay for glucosamine-1-phosphate N-acetyltransferase activity of the bifunctional enzyme, both applicable in microtitter plates); Mycobacterium tuberculosis [Zhou 2011]
- drug development (N-acetylglucosamine-1-phosphate uridyltransferase (GlmU) is an attractive target for the development of antimicrobial agents); Xanthomonas oryzae pv. oryzae [Qi 2015]
- drug development (the enzyme GlmU is a target for development of antibacterial drugs); Mycobacterium tuberculosis [Jagtap 2012]
- drug development (the enzyme is a potential drug target); Entamoeba histolytica [Edwards 2015]
- drug development (the enzyme is a target for drugs treating the witches broom disease caused by Moniliophthora perniciosa in Theobroma cacao); Moniliophthora perniciosa [Santos Junior 2013]
- drug development (the identification of a selective inhibitory allosteric binding site in the parasite enzyme and the fact that the human and trypanosome enzymes both display a strictly ordered bi-bi mechanism, but with the order of substrate binding reversed, makes the enzyme a good target for drug development); Trypanosoma brucei [Urbaniak 2013]
- drug development prokaryotic/microbial sugar nucleotidyl transferases are targets for design of selective inhibitors due to their different metal mechanisms compared to eukaryotes; Mycobacterium tuberculosis [Jagtap 2013]
- medicine (GlmUMtb is a strong candidate for intervention measures against established tuberculosis infections); Mycobacterium tuberculosis [Soni 2015]
- medicine (potential target for antibacterial agents); Streptococcus pneumoniae, Escherichia coli [Sulzenbacher 2001, Kostrewa 2001]
- synthesis (biosynthesis of UDP-N-acetyl-alpha-D-glucosamine. As glycosylation is the most important modification for activating peptide drugs, the activated form of N-acetyl-alpha-D-glucosamine is thought to be important for future development of effective drugs); Sulfurisphaera tokodaii [Zhang 2007a]
- synthesis (synthesis of UDP-N-acetyl-D-glucosamine); Escherichia coli [Shao 2002]

Names used:
- acetyltransferase 5 times higher than uridyltransferase activity; Escherichia coli [Mengin-Lecreulx 1994]
- bifunctional enzyme with activity of: glucosamine-1-phosphate acetyltransferase and N-acetylglucosamine-1-phosphate uridyltransferase; Escherichia coli, Streptococcus pneumoniae [Mengin-Lecreulx 1994, Pompeo 2001, Sulzenbacher 2001, Olsen 2001, Kostrewa 2001, Brown 1999]
- bifunctional enzyme, cf. EC 2.3.1.157; Escherichia coli [Sharma 2016c]
- bifunctional enzyme, see also EC 2.3.1.157; Bombyx mori [Palaka 2019]
- AGX1; Homo sapiens [Wang-Gillam 2000, Debets 2020]
- AGX1 (from human sperm, 2-3 times more active with N-acetyl-D-galactosamine 1-phosphate than with N-acetyl-D-glucosamine 1-phosphate); Homo sapiens [Wang-Gillam 1998]
- AGX2 (identical sequence to AGX1 except a 17 amino acid insert at C-terminus, 8 times less active with N-acetyl-D-galactosamine 1-phosphate than with N-acetyl-D-glucosamine 1-phosphate); Homo sapiens [Wang-Gillam 1998]
- amino-sugar-1-phosphate acetyltransferase; Sulfurisphaera tokodaii [Honda 2017b]
- bifunctional N-acetyltransferase/uridylyltransferase; Mycobacterium tuberculosis [Craggs 2018]
- BmUAP; Bombyx mori [Palaka 2019]
- CL6EHI_021200; Entamoeba histolytica [Edwards 2015]
- CL6EHI_039830; Entamoeba histolytica [Edwards 2015]
- EcGlmU; Escherichia coli [Honda 2017a]
- EnhiA.01126.a; Entamoeba histolytica [Edwards 2015]
- EnhiA.01126.b; Entamoeba histolytica [Edwards 2015]
- GlcNAc-1-P uridyltransferase; Yersinia pseudotuberculosis, Sulfurisphaera tokodaii [Patin 2015, Zhang 2007b]
- GlcNAc-1-P UTase; Sulfurisphaera tokodaii, Escherichia coli [Zhang 2007a, Honda 2017a, Zhang 2007b, Honda 2017b]
- GlcNAc-1-phosphate nucleotidylyltransferase; Sulfurisphaera tokodaii [Zhang 2015]
- GLCNAC1PUT1; Arabidopsis thaliana [Yang 2010]
- GLCNAC1PUT2; Arabidopsis thaliana [Yang 2010]
- GlmU; Candida albicans, Mycobacterium tuberculosis, Escherichia coli, Yersinia pseudotuberculosis, Xanthomonas oryzae pv. oryzae, Bombyx mori [Maruyama 2007, Yin 2008, Guan 2009, Zhou 2011, Jagtap 2012, Vithani 2014, Sharma 2015, Patin 2015, Sharma 2016a, Dziadek 2016, Soni 2015, Rani 2015, Wang 2015b, Jagtap 2013, Qi 2015, Honda 2017b, Sharma 2016b, Bais 2020, Palaka 2019, Patel 2020, Sharma 2016c]
- GlmU (bifunctional enzyme with glucosamine-1-phosphate acetyltransferase activity and N-acetylglucosamine-1-phosphate uridyltransferase activity); Mycobacterium tuberculosis [Han 2019]
- GlmU (bifunctional enzyme, also to possess the activity of EC 2.7.7.157, glucosamine-1-phosphate N-acetyltransferase); Mycobacterium tuberculosis [Craggs 2018]
- GlmUMTB; Mycobacterium tuberculosis [Patel 2020]
- hiGlmU; Haemophilus influenzae [Mochalkin 2008]
- LmUAP1; Locusta migratoria [Liu 2013]
- LmUAP2; Locusta migratoria [Liu 2013]
- LOC_Os08g10600 (locus name); Oryza sativa Japonica Group [Wang 2015a]
- Mmy; Drosophila melanogaster [Humphreys 2013]
- mummy; Drosophila melanogaster [Humphreys 2013]
- N-acetyl-D-glucosamine-1-phosphate uridylyltransferase; Sulfurisphaera tokodaii [Zhang 2005b]
- N-acetyl-glucosamine-1-phosphate uridyltransferase; Mycobacterium tuberculosis [Jagtap 2012]
- N-acetylglucosamine 1-phosphate uridyltransferase; Escherichia coli [Guan 2009]
- N-acetylglucosamine-1-phosphate uridyltransferase; Mycobacterium tuberculosis, Escherichia coli, Xanthomonas oryzae pv. oryzae, Candida albicans [Vithani 2014, Dziadek 2016, Soni 2015, Wang 2015b, Jagtap 2013, Qi 2015, Han 2019, Bais 2020, Patel 2020]
- N-acetylglucosamine-1-phosphate uridylyltransferase; Mycobacterium tuberculosis, Oryza sativa Japonica Group [Yin 2008, Wang 2015a]
- N-acetylglucosamine-1-phosphate-uridyltransferase/glucosamine-1-phosphate-acetyltransferase; Escherichia coli [Sharma 2015, Sharma 2016a, Sharma 2016b, Sharma 2016c]
- Os08g10600 (locus name); Oryza sativa Japonica Group [Wang 2015a]
- Rv1018c; Mycobacterium tuberculosis [Dziadek 2016, Soni 2015]
- spl29; Oryza sativa Japonica Group [Wang 2015a]
- spotted leaf 29; Oryza sativa Japonica Group [Wang 2015a]
- ST0452; Sulfurisphaera tokodaii [Zhang 2015, Honda 2017a, Honda 2018, Dadashipour 2018, Zhang 2007b, Zhang 2005b, Honda 2017b]
- ST0452 (locus name); Sulfurisphaera tokodaii [Zhang 2005a, Zhang 2007a]
- ST0452 protein; Sulfurisphaera tokodaii [Honda 2017b]
- Tb11.02.0120; Trypanosoma brucei brucei [Urbaniak 2013]
- UAP; Trypanosoma brucei, Entamoeba histolytica, Locusta migratoria, Bombyx mori, Lepeophtheirus salmonis [Urbaniak 2013, Edwards 2015, Liu 2013, Palaka 2019, Braden 2020]
- UAP enzyme; Candida albicans [Maruyama 2007]
- UAP1; Candida albicans, Tribolium castaneum, Leptinotarsa decemlineata, Oryza sativa Japonica Group, Locusta migratoria [Maruyama 2007, Arakane 2011, Shi 2016, Wang 2015a, Liu 2013, Bais 2020]
- UAP2; Tribolium castaneum, Leptinotarsa decemlineata, Locusta migratoria [Arakane 2011, Shi 2016, Liu 2013]
- UDP N-acetylglucosamine pyrophosphorylases 1; Locusta migratoria [Liu 2013]
- UDP N-acetylglucosamine pyrophosphorylases 2; Locusta migratoria [Liu 2013]
- UDP-GlcNAc pyrophosphorylase; Candida albicans [Maruyama 2007]
- UDP-GlcNAc pyrophosphorylase (UAP); Candida albicans [Maruyama 2006]
- UDP-N-acetylglucosamine diphosphorylase 1; Arabidopsis thaliana [Yang 2010]
- UDP-N-acetylglucosamine diphosphorylase 2; Arabidopsis thaliana [Yang 2010]
- UDP-N-acetylglucosamine pyrophosphorylase; Moniliophthora perniciosa, Drosophila melanogaster, Locusta migratoria, Bombyx mori, Lepeophtheirus salmonis [Santos Junior 2013, Humphreys 2013, Liu 2013, Palaka 2019, Braden 2020]
- UDP-N-acetylglucosamine pyrophosphorylase (UAP); Candida albicans [Maruyama 2006]
- UDP-N-acetylglucosamine pyrophosphorylase 1; Oryza sativa Japonica Group [Wang 2015a]
- UDP-N-acetylglucosamine pyrophosphorylase/glucosamine-1-phosphate N-acetyltransferase; Yersinia pseudotuberculosis [Patin 2015]
- UDP-N-acetylglucosamine-diphosphorylase; Drosophila melanogaster [Schimmelpfeng 2006]
- UDP-N-acetylhexosamine pyrophosphorylase (UniProt); Bombyx mori [Palaka 2019]
- UNAcP; Moniliophthora perniciosa [Santos Junior 2013]
- uridine diphosphate N-acetylglucosamine pyrophosphorylase; Trypanosoma brucei, Entamoeba histolytica, Leptinotarsa decemlineata [Urbaniak 2013, Edwards 2015, Shi 2016]
- uridine-diphospho-N-acetylglucosamine pyrophosphorylase; Candida albicans [Maruyama 2007]
- UTP:N-acetylglucosamine-1-P uridylyltransferase; Oryza sativa Japonica Group [Wang 2015a]

References:
[Mengin-Lecreulx 1994] Mengin-Lecreulx, D.; van Heijenoort, J. Copurification of glucosamine-1-phosphate acetyltransferase and N-acetylglucosamine-1-phosphate uridyltransferase activities of Escherichia coli: characterization of the glmU gene product as a bifunctional enzyme catalyzing two subsequent steps in the pathway for UDP-N-acetylglucosamine synthesis (1994), J. Bacteriol., 176, 5788-5795.
[Pompeo 2001] Pompeo, F.; Bourne, Y.; Van Heijenoort, J.; Fassy, F.; Mengin-Lecreulx, D. Dissection of the bifunctional Escherichia coli N-acetylglucosamine-1-phosphate uridyltransferase enzyme into autonomously functional domains and evidence that trimerization is absolutely required for glucosamine-1-phosphate acetyltransferase activity and cell growth (2001), J. Biol. Chem., 276, 3833-3839.
[Mio 1998] Mio, T.; Yabe, T.; Arisawa, M.; Yamada-Okabe, H. The eukaryotic UDP-N-acetylglucosamine pyrophosphorylases. Gene cloning, protein expression, and catalytic mechanism (1998), J. Biol. Chem., 273, 14392-14397.
[Wang-Gillam 1998] Wang-Gillam, A.; Pastuszak, I.; Elbein, A.D. A 17-amino acid insert changes UDP-N-acetylhexosamine pyrophosphorylase specificity from UDP-GalNAc to UDP-GlcNAc (1998), J. Biol. Chem., 273, 27055-27057.
[Wang-Gillam 2000] Wang-Gillam, A.; Pastuszak, I.; Stewart, M.; Drake, R.R.; Elbein, A.D. Identification and modification of the uridine-binding site of the UDP-GalNAc (GlcNAc) pyrophosphorylase (2000), J. Biol. Chem., 275, 1433-1438.
[Bulik 2000] Bulik, D.A.; van Ophem, P.; Manning, J.M.; Shen, Z.; Newburg, D.S.; Jarroll, E.L. UDP-N-acetylglucosamine pyrophosphorylase, a key enzyme in encysting Giardia, is allosterically regulated (2000), J. Biol. Chem., 275, 14722-14728.
[Sulzenbacher 2001] Sulzenbacher, G.; Gal, L.; Peneff, C.; Fassy, F.; Bourne, Y. Crystal structure of Streptococcus pneumoniae N-acetylglucosamine-1-phosphate uridyltransferase bound to acetyl-coenzyme A reveals a novel active site architecture (2001), J. Biol. Chem., 276, 11844-11851.
[Shao 2002] Shao, J.; Zhang, J.; Nahalka, J.; Wang, P.G. Biocatalytic synthesis of uridine 5'-diphosphate N-acetylglucosamine by multiple enzymes co-immobilized on agarose beads (2002), Chem. Commun. (Camb.), 2002, 2586-2587.
[Olsen 2001] Olsen, L.R.; Roderick, S.L. Structure of the Escherichia coli GlmU pyrophosphorylase and acetyltransferase active sites (2001), Biochemistry, 40, 1913-1921.
[Kostrewa 2001] Kostrewa, D.; D'Arcy, A.; Takacs, B.; Kamber, M. Crystal structures of Streptococcus pneumoniae N-acetylglucosamine-1-phosphate uridyltransferase, GlmU, in apo form at 2.33 A resolution and in complex with UDP-N-acetylglucosamine and Mg(2+) at 1.96 A resolution (2001), J. Mol. Biol., 305, 279-289.
[Brown 1999] Brown, K.; Pompeo, F.; Dixon, S.; Mengin-Lecreulx, D.; Cambillau, C.; Bourne, Y. Crystal structure of the bifunctional N-acetylglucosamine 1-phosphate uridyltransferase from Escherichia coli: a paradigm for the related pyrophosphorylase superfamily (1999), EMBO J., 18, 4096-4107.
[Mok 2005a] Mok, M.T.; Tay, E.; Sekyere, E.; Glenn, W.K.; Bagnara, A.S.; Edwards, M.R. Giardia intestinalis: molecular characterization of UDP-N-acetylglucosamine pyrophosphorylase (2005), Gene, 357, 73-82.
[Mok 2005b] Mok, M.T.; Edwards, M.R. Kinetic and physical characterization of the inducible UDP-N-acetylglucosamine pyrophosphorylase from Giardia intestinalis (2005), J. Biol. Chem., 280, 39363-39372.
[Zhang 2005a] Zhang, Z.; Tsujimura, M.; Akutsu, J.; Sasaki, M.; Tajima, H.; Kawarabayasi, Y. Identification of an extremely thermostable enzyme with dual sugar-1-phosphate nucleotidylyltransferase activities from an acidothermophilic archaeon, Sulfolobus tokodaii strain 7 (2005), J. Biol. Chem., 280, 9698-9705.
[Maruyama 2006] Maruyama, D.; Nishitani, Y.; Nonaka, T.; Kita, A.; Fukami, T.A.; Mio, T.; Yamada-Okabe, H.; Yamada-Okabe, T.; Miki, K. Purification, crystallization and preliminary X-ray diffraction studies of UDP-N-acetylglucosamine pyrophosphorylase from Candida albicans (2006), Acta Crystallogr. Sect. F, 62, 1206-1208.
[Maruyama 2007] Maruyama, D.; Nishitani, Y.; Nonaka, T.; Kita, A.; Fukami, T.A.; Mio, T.; Yamada-Okabe, H.; Yamada-Okabe, T.; Miki, K. Crystal structure of uridine-diphospho-N-acetylglucosamine pyrophosphorylase from Candida albicans and catalytic reaction mechanism (2007), J. Biol. Chem., 282, 17221-17230.
[Schimmelpfeng 2006] Schimmelpfeng, K.; Strunk, M.; Stork, T.; Klaembt, C. Mummy encodes an UDP-N-acetylglucosamine-dipohosphorylase and is required during Drosophila dorsal closure and nervous system development (2006), Mech. Dev., 123, 487-499.
[Yin 2008] Yin, J.; Garen, C.R.; Cherney, M.M.; Cherney, L.T.; James, M.N. Expression, purification and preliminary crystallographic analysis of N-acetylglucosamine-1-phosphate uridylyltransferase from Mycobacterium tuberculosis (2008), Acta Crystallogr. Sect. F, F64, 805-808.
[Guan 2009] Guan, W.; Cai, L.; Fang, J.; Wu, B.; George Wang, P. Enzymatic synthesis of UDP-GlcNAc/UDP-GalNAc analogs using N-acetylglucosamine 1-phosphate uridyltransferase (GlmU) (2009), Chem. Commun. (Camb. ), 2009, 6976-6978.
[Mochalkin 2008] Mochalkin, I.; Lightle, S.; Narasimhan, L.; Bornemeier, D.; Melnick, M.; Vanderroest, S.; McDowell, L. Structure of a small-molecule inhibitor complexed with GlmU from Haemophilus influenzae reveals an allosteric binding site (2008), Protein Sci., 17, 577-582.
[Zhou 2011] Zhou, Y.; Xin, Y.; Sha, S.; Ma, Y. Kinetic properties of Mycobacterium tuberculosis bifunctional GlmU (2011), Arch. Microbiol., 193, 751-757.
[Jagtap 2012] Jagtap, P.K.; Soni, V.; Vithani, N.; Jhingan, G.D.; Bais, V.S.; Nandicoori, V.K.; Prakash, B. Substrate bound crystal structures reveal features unique to Mycobacterium tuberculosis N-acetyl-glucosamine-1-phosphate uridyltransferase and a catalytic mechanism for acetyltransfer (2012), J. Biol. Chem., 287, 39524-39537.
[Yang 2010] Yang, T.; Echols, M.; Martin, A.; Bar-Peled, M. Identification and characterization of a strict and a promiscuous N-acetylglucosamine-1-P uridylyltransferase in Arabidopsis (2010), Biochem. J., 430, 275-284.
[Santos Junior 2013] Santos Junior, M.; de Assis, S.; Goes-Neto, A.; Duarte, A.; Alves, R.; Comar, M.; Taranto, A. Structure-based drug design studies of UDP-N-acetylglucosamine pyrophosphosrylase, a key enzyme for the control of witches broom disease (2013), Chem. Cent. J., 7, 48.
[Arakane 2011] Arakane, Y.; Baguinon, M.C.; Jasrapuria, S.; Chaudhari, S.; Doyungan, A.; Kramer, K.J.; Muthukrishnan, S.; Beeman, R.W. Both UDP N-acetylglucosamine pyrophosphorylases of Tribolium castaneum are critical for molting, survival and fecundity (2011), Insect Biochem. Mol. Biol., 41, 42-50.
[Santos Jr. 2011] Santos Jr., M.; Goncalves, P.; Taranto, A.; Koblitz, M.; Goes-Neto, A.; Pirovani, C.; Cascardo, J.; Da Cruz, S.; Zingali, R.; Pereira, G.; Dias, C.; De Assis, S. Purification, characterization and structural determination of UDP-N-acetylglucosamine pyrophosphorylase produced by Moniliophthora perniciosa (2011), J. Braz. Chem. Soc., 22, 1015-1023.
[Zhang 2007a] Zhang, Z.; Akutsu, J.; Tsujimura, M.; Kawarabayasi, Y. Increasing in archaeal GlcNAc-1-P uridyltransferase activity by targeted mutagenesis while retaining its extreme thermostability (2007), J. Biochem., 141, 553-562.
[Zhang 2015] Zhang, Z.; Shimizu, Y.; Kawarabayasi, Y.; Extremophiles 19, 417-427 (2015) Characterization of the amino acid residues mediating the unique amino-sugar-1-phosphate acetyltransferase activity of the archaeal ST0452 protein
[Vithani 2014] Vithani, N.; Bais, V.; Prakash, B. GlmU (N-acetylglucosamine-1-phosphate uridyltransferase) bound to three magnesium ions and ATP at the active site (2014), Acta Crystallogr. Sect. F, 70, 703-708.
[Sharma 2015] Sharma, R.; Rani, C.; Mehra, R.; Nargotra, A.; Chib, R.; Rajput, V.; Kumar, S.; Singh, S.; Sharma, P.; Khan, I. Identification and characterization of novel small molecule inhibitors of the acetyltransferase activity of Escherichia coli N-acetylglucosamine-1-phosphate-uridyltransferase/glucosamine-1-phosphate-acetyltransferase (GlmU) (2015), Appl. Microbiol. Biotechnol., 100, 3071-3085.
[Patin 2015] Patin, D.; Bayliss, M.; Mengin-Lecreulx, D.; Oyston, P.; Blanot, D. Purification and biochemical characterisation of GlmU from Yersinia pestis (2015), Arch. Microbiol., 197, 371-378.
[Sharma 2016a] Sharma, R.; Lambu, M.R.; Jamwal, U.; Rani, C.; Chib, R.; Wazir, P.; Mukherjee, D.; Chaubey, A.; Khan, I.A. Escherichia coli N-acetylglucosamine-1-phosphate-uridyltransferase/glucosamine-1-phosphate-acetyltransferase (GlmU) inhibitory activity of terreic acid isolated from Aspergillus terreus (2016), J. Biomol. Screen., 21, 342-353.
[Dziadek 2016] Dziadek, B.; Brzostek, A.; Grzybowski, M.; Fol, M.; Krupa, A.; Kryczka, J.; Plocinski, P.; Kurdowska, A.; Dziadek, J. Mycobacterium tuberculosis AtsG (Rv0296c), GlmU (Rv1018c) and SahH (Rv3248c) proteins function as the human IL-8-binding effectors and contribute to pathogen entry into human neutrophils (2016), PLoS ONE, 11, e0148030.
[Soni 2015] Soni, V.; Upadhayay, S.; Suryadevara, P.; Samla, G.; Singh, A.; Yogeeswari, P.; Sriram, D.; Nandicoori, V.K. Depletion of M. tuberculosis GlmU from infected murine lungs effects the clearance of the pathogen (2015), PLoS Pathog., 11, e1005235.
[Rani 2015] Rani, C.; Mehra, R.; Sharma, R.; Chib, R.; Wazir, P.; Nargotra, A.; Khan, I.A. High-throughput screen identifies small molecule inhibitors targeting acetyltransferase activity of Mycobacterium tuberculosis GlmU (2015), Tuberculosis, 95, 664-677.
[Urbaniak 2013] Urbaniak, M.D.; Collie, I.T.; Fang, W.; Aristotelous, T.; Eskilsson, S.; Raimi, O.G.; Harrison, J.; Navratilova, I.H.; Frearson, J.A.; van Aalten, D.M.; Ferguson, M.A. A novel allosteric inhibitor of the uridine diphosphate N-acetylglucosamine pyrophosphorylase from Trypanosoma brucei (2013), ACS Chem. Biol., 8, 1981-1987.
[Edwards 2015] Edwards, T.; Gardberg, A.; Phan, I.; Zhang, Y.; Staker, B.; Myler, P.; Lorimer, D. Structure of uridine diphosphate N-acetylglucosamine pyrophosphorylase from Entamoeba histolytica (2015), Acta Crystallogr. Sect. F, 71, 560-565.
[Humphreys 2013] Humphreys, G.B.; Jud, M.C.; Monroe, K.M.; Kimball, S.S.; Higley, M.; Shipley, D.; Vrablik, M.C.; Bates, K.L.; Letsou, A. Mummy, A UDP-N-acetylglucosamine pyrophosphorylase, modulates DPP signaling in the embryonic epidermis of Drosophila (2013), Dev. Biol., 381, 434-445.
[Shi 2016] Shi, J.F.; Fu, J.; Mu, L.L.; Guo, W.C.; Li, G.Q. Two Leptinotarsa uridine diphosphate N-acetylglucosamine pyrophosphorylases are specialized for chitin synthesis in larval epidermal cuticle and midgut peritrophic matrix (2016), Insect Biochem. Mol. Biol., 68, 1-12.
[Wang 2015a] Wang, Z.; Wang, Y.; Hong, X.; Hu, D.; Liu, C.; Yang, J.; Li, Y.; Huang, Y.; Feng, Y.; Gong, H.; Li, Y.; Fang, G.; Tang, H.; Li, Y. Functional inactivation of UDP-N-acetylglucosamine pyrophosphorylase 1 (UAP1) induces early leaf senescence and defence responses in rice (2015), J. Exp. Bot., 66, 973-987.
[Liu 2013] Liu, X.; Li, F.; Li, D.; Ma, E.; Zhang, W.; Zhu, K.Y.; Zhang, J. Molecular and functional analysis of UDP-N-acetylglucosamine pyrophosphorylases from the migratory locust, Locusta migratoria (2013), PLoS ONE, 8, e71970.
[Wang 2015b] Wang, S.; Fu, X.; Liu, Y.; Liu, X.W.; Wang, L.; Fang, J.; Wang, P.G. Probing the roles of conserved residues in uridyltransferase domain ofEscherichia coli K12 GlmU by site-directed mutagenesis (2015), Carbohydr. Res., 413, 70-74.
[Jagtap 2013] Jagtap, P.K.; Verma, S.K.; Vithani, N.; Bais, V.S.; Prakash, B. Crystal structures identify an atypical two-metal-ion mechanism for uridyltransfer in GlmU: its significance to sugar nucleotidyl transferases (2013), J. Mol. Biol., 425, 1745-1759.
[Qi 2015] Qi, X.; Deng, W.; Gao, M.; Mao, B.; Xu, S.; Chen, C.; Zhang, Q. Novel lead compound optimization and synthesized based on the target structure of Xanthomonas oryzae pv. oryzae GlmU (2015), Pestic. Biochem. Physiol., 122, 22-28.
[Honda 2017a] Honda, Y.; Zang, Q.; Shimizu, Y.; Dadashipour, M.; Zhang, Z.; Kawarabayasi, Y. Increasing the thermostable sugar-1-phosphate nucleotidylyltransferase activities of the archaeal ST0452 protein through site saturation mutagenesis of the 97th amino acid position (2017), Appl. Environ. Microbiol., 83, e02291 .
[Honda 2018] Honda, Y.; Nakano, S.; Ito, S.; Dadashipour, M.; Zhang, Z.; Kawarabayasi, Y. Improvement of ST0452 N-acetylglucosamine-1-phosphate uridyltransferase activity by the cooperative effect of two single mutations identified through structure-based protein engineering (2018), Appl. Environ. Microbiol., 84, e002213-18 .
[Dadashipour 2018] Dadashipour, M.; Iwamoto, M.; Hossain, M.M.; Akutsu, J.I.; Zhang, Z.; Kawarabayasi, Y. Identification of a direct biosynthetic pathway for UDP-N-acetylgalactosamine from glucosamine-6-phosphate in thermophilic crenarchaeon Sulfolobus tokodaii (2018), J. Bacteriol., 200, e00048-18 .
[Zhang 2007b] Zhang, Z.; Akutsu, J.; Tsujimura, M.; Kawarabayasi, Y. Increasing in archaeal GlcNAc-1-P uridyltransferase activity by targeted mutagenesis while retaining its extreme thermostability (2007), J. Biochem., 141, 553-562 .
[Zhang 2005b] Zhang, Z.; Tsujimura, M.; Akutsu, J.; Sasaki, M.; Tajima, H.; Kawarabayasi, Y. Identification of an extremely thermostable enzyme with dual sugar-1-phosphate nucleotidylyltransferase activities from an acidothermophilic archaeon, Sulfolobus tokodaii strain 7 (2005), J. Biol. Chem., 280, 9698-9705 .
[Honda 2017b] Honda, Y.; Zang, Q.; Shimizu, Y.; Dadashipour, M.; Zhang, Z.; Kawarabayasi, Y. Increasing the thermostable sugar-1-phosphate nucleotidylyltransferase activities of the archaeal ST0452 protein through site saturation mutagenesis of the 97th amino acid position (2017), Appl. Environ. Microbiol., 83, e02291-16 .
[Sharma 2016b] Sharma, R.; Rani, C.; Mehra, R.; Nargotra, A.; Chib, R.; Rajput, V.; Kumar, S.; Singh, S.; Sharma, P.; Khan, I. Identification and characterization of novel small molecule inhibitors of the acetyltransferase activity of Escherichia coli N-acetylglucosamine-1-phosphate-uridyltransferase/glucosamine-1-phosphate-acetyltransferase (GlmU) (2016), Appl. Microbiol. Biotechnol., 100, 3071-3085 .
[Craggs 2018] Craggs, P.D.; Mouilleron, S.; Rejzek, M.; de Chiara, C.; Young, R.J.; Field, R.A.; Argyrou, A.; de Carvalho, L.P.S. The Mechanism of acetyl transfer catalyzed by Mycobacterium tuberculosis GlmU (2018), Biochemistry, 57, 3387-3401 .
[Han 2019] Han, X.; Chen, C.; Yan, Q.; Jia, L.; Taj, A.; Ma, Y. Action of dicumarol on glucosamine-1-phosphate acetyltransferase of GlmU and Mycobacterium tuberculosis (2019), Front. Microbiol., 10, 1799 .
[Bais 2020] Bais, V.S.; Aggarwal, P.; Bharadwaj, P.; Prakash, B. Classification, characterization and structural analysis of sugar nucleotidylyltransferase family of enzymes (2020), Biochem. Biophys. Res. Commun., 525, 780-785 .
[Palaka 2019] Palaka, B.K.; Velmurugan Ilavarasi, A.; Sapam, T.D.; Kotapati, K.V.; Nallala, V.S.; Khan, M.B.; Ampasala, D.R. Molecular cloning, gene expression analysis, and in silico characterization of UDP-N-acetylglucosamine pyrophosphorylase from Bombyx mori (2019), Biotechnol. Appl. Biochem., 66, 880-899 .
[Patel 2020] Patel, H.M.; Palkar, M.; Karpoormath, R. Exploring MDR-TB inhibitory potential of 4-aminoquinazolines as Mycobacterium tuberculosis N-acetylglucosamine-1-phosphate uridyltransferase (GlmUMTB) inhibitors (2020), Chem. Biodivers., 17, e2000237 .
[Braden 2020] Braden, L.; Michaud, D.; Igboeli, O.O.; Dondrup, M.; Hamre, L.; Dalvin, S.; Purcell, S.L.; Kongshaug, H.; Eichner, C.; Nilsen, F.; Fast, M.D. Identification of critical enzymes in the salmon louse chitin synthesis pathway as revealed by RNA interference-mediated abrogation of infectivity (2020), Int. J. Parasitol., 50, 873-889 .
[Sharma 2016c] Sharma, R.; Lambu, M.R.; Jamwal, U.; Rani, C.; Chib, R.; Wazir, P.; Mukherjee, D.; Chaubey, A.; Khan, I.A. Escherichia coli N-acetylglucosamine-1-phosphate-uridyltransferase/glucosamine-1-phosphate-acetyltransferase (GlmU) inhibitory activity of terreic acid isolated from Aspergillus terreus (2016), J. Biomol. Screen., 21, 342-353 .
[Debets 2020] Debets, M.F.; Tastan, O.Y.; Wisnovsky, S.P.; Malaker, S.A.; Angelis, N.; Moeckl, L.K.R.; Choi, J.; Flynn, H.; Wagner, L.J.S.; Bineva-Todd, G.; Antonopoulos, A.; Cioce, A.; Browne, W.M.; Li, Z.; Briggs, D.C.; Douglas, H.L.; Hess, G.T.; Agbay, A.J.; Roustan, C.; Kjaer, S.; Haslam, S.M.; Snijders, A.P.; Bassik, M.C.; , M. Metabolic precision labeling enables selective probing of O-linked N-acetylgalactosamine glycosylation (2020), Proc. Natl. Acad. Sci. USA, 117, 25293-25301 .